# SESN1
Organism: Homo sapiens
Identifier: Q9Y6P5
Protein name: Sestrin-1

Regulation collected from pathway and interaction resources:
- TP53 (Cellular tumor antigen p53) activates SESN1 [ACSN, SPIKE, Wang; PMID 18692468, 9926927, 18431400]
- ATM (Serine-protein kinase ATM) acts on SESN1 [SPIKE; PMID 17525332]
- PBX1 (Pre-B-cell leukemia transcription factor 1) acts on SESN1 [ARN; PMID 23274085]
- TP53 (Cellular tumor antigen p53) induces transcription of SESN1 [DoRothEA-reviews, ExTRI, GEREDB, HOCOMOCO, KEGG, PAZAR, ReMap, RegNetwork, TFactS, TRED, DoRothEA confidence A; PMID 19226370, 9926927, 18431400]
- AR (Androgen receptor) induces transcription of SESN1 [GEREDB, HTRIdb, TRRUST, DoRothEA confidence D; PMID 16751804, 20610535]
- FOXP3 (Forkhead box protein P3) regulates transcription of SESN1 [HTRIdb; PMID 20554955]
- PPARG (Peroxisome proliferator-activated receptor gamma) induces transcription of SESN1 [ExTRI, NTNU.Curated; PMID 19226370]
- hsa-miR-21 targets the mRNA of SESN1 [miRecords; PMID 17991735]

Intercellular roles and location: intracellular